Relations of Homo sapiens SNORD124 in Comparative Toxicogenomics Database, through Pathway Commons

SNORD124 is affected by Lactic Acid [PMID 30851411]; cisplatin [PMID 27392435].